Arabidopsis thaliana: enzymatic reactions outside pathways, EC 2.8

Source: AraCyc

Reactions:
- (22R,23R)-28-homobrassinolide + 3'-phosphoadenylyl-sulfate => H+ + (22R,23R)-28-homobrassinolide 22-sulfate + adenosine 3',5'-bisphosphate (EC 2.8.2; RXN-10869)
   enzyme: (22R,23R)-28-homobrassinolide-22-O-sulfotransferase, encoded by AT2G14920.1; evidence: curator inference, PMID 17039368
- an 11-hydroxyjasmonate + 3'-phosphoadenylyl-sulfate <=> adenosine 3',5'-bisphosphate + an 11-hydroxyjasmonate sulfate + H+ (EC 2.8.2; RXN-10453)
   enzyme: 11-hydroxyjasmonate sulfotransferase, encoded by AT5G07000.1, AT5G07010.1; evidence: computational
- 9-mercaptodethiobiotin <=> 2 H+ + biotin (EC 2.8.1; RXN-5985)
   enzyme: biotin synthase, encoded by bio2 (AT2G43360.1); located in mitochondrial membrane; evidence: experimental, PMID 9920791, 12440894, 12714594, 11706201, 9428635, 8680961, 0009501126
- 2 S-adenosyl-L-methionine + an N6-L-threonylcarbamoyladenine37 in tRNA + a sulfurated [sulfur carrier] + a reduced electron acceptor => a 2-methylsulfanyl-N6-L-threonylcarbamoyladenine37 in tRNA + S-adenosyl-L-homocysteine + an unsulfurated [sulfur carrier] + 5'-deoxyadenosine + L-methionine + an oxidized electron acceptor + 2 H+ (EC 2.8.4.5; RXN-14531)
   enzyme: AT1G72090.1, encoded by AT1G72090.1; evidence: computational
- (22R,23R)-28-homocastasterone + 3'-phosphoadenylyl-sulfate => a (22R,23R)-28-homocastasterone sulfate + adenosine 3',5'-bisphosphate (EC 2.8.2; RXN-10873)
   enzyme: (22R,23R)-28-homocastasterone-O-sulfotransferase, encoded by AT1G13430.1, AT1G13420.1; evidence: computational
   enzyme: (22R,23R)-28-homocastasterone-O-sulfotransferase, encoded by AT2G14920.1; Km (22R,23R)-28-homocastasterone 7 µM; evidence: experimental, PMID 17039368. Note: The Vmax for this enzyme with (22R,23R)-28-homocastasterone is 19 pkatal mg^-1 and the Vmax Km-1 is 2.7 pkatal mg^-1 μM^-1 [PMID 17039368].
- (22R,23R)-28-homocastasterone + 3'-phosphoadenylyl-sulfate => H+ + (22R,23R)-28-homocastasterone 22-O-sulfate + adenosine 3',5'-bisphosphate (EC 2.8.2; RXN-10874)
   enzyme: (22R,23R)-28-homocastasterone-22-O-sulfotransferase, encoded by AT2G14920.1; evidence: curator inference, PMID 17039368
- (22R,23R)-28-homobrassinolide + 3'-phosphoadenylyl-sulfate => a (22R,23R)-28-homobrassinolide sulfate + adenosine 3',5'-bisphosphate (EC 2.8.2; RXN-10868)
   enzyme: (22R,23R)-28-homobrassinolide-O-sulfotransferase, encoded by AT2G14920.1; Km adenosine 3',5'-bisphosphate 0.4 µM, (22R,23R)-28-homobrassinolide 19 µM; evidence: experimental, PMID 17039368. Note: The Vmax for this enzyme with (22R,23R)-28-homobrassinolide is 34 pkatal mg^-1 and the Vmax Km-1 is 1.8 pkatal mg^-1 μM^-1 [PMID 17039368].
   enzyme: (22R,23R)-28-homobrassinolide-O-sulfotransferase, encoded by AT1G13430.1, AT1G13420.1; evidence: computational
- L-cysteine + an unsulfurated [sulfur carrier] => L-alanine + a sulfurated [sulfur carrier] (EC 2.8.1.7; RXN-12588)
   enzyme: cysteine desulfurase, encoded by AT1G51310.1, NFS1 (AT5G65720.1); evidence: computational
   enzyme: cysteine desulfurase, encoded by NFS2 (AT1G08490.1); located in chloroplast; evidence: computational
- an [L-cysteine desulfurase]-S-sulfanyl-L-cysteine + an unsulfurated [sulfur carrier] <=> an [L-cysteine desulfurase]-L-cysteine + a sulfurated [sulfur carrier] (EC 2.8.1.7; RXN-12587)
   enzyme: cysteine desulfurase, encoded by AT1G51310.1, NFS1 (AT5G65720.1); evidence: computational
   enzyme: cysteine desulfurase, encoded by NFS2 (AT1G08490.1); located in chloroplast; evidence: computational
- a sulfurated [sulfur carrier] + dethiobiotin <=> an unsulfurated [sulfur carrier] + 9-mercaptodethiobiotin (EC 2.8.1.6; RXN-5984)
   enzyme: biotin synthase, encoded by bio2 (AT2G43360.1); inhibited by acidomycin; Km dethiobiotin 30 µM; located in mitochondrial membrane; evidence: experimental, PMID 0009501126, 8680961, 9428635, 11706201, 12714594, 12440894, 9920791. Note: An embryo-defective mutant of Arabidopsis thaliana, referred to as bio2, has been generated by ethyl methane sulfonate (EMS) seed mutagenesis. Arrested embryos of the bio2 mutant can be rescued by biotin but not by dethiobiotin pointing to a defect of the last committed step in biotin biosynthesis catalyzed by biotin synthase [PMID 0009501126]. The cDNA encoding biotin synthase in Arabidopsis was isolated by functional complementation of a biotin-auxotroph E. coli mutant (bioB) defective for this enzyme [PMID 8680961]. Although the enzyme has been purified from Arabidopsis [PMID 9428635] and expressed in E. coli the functionality was found to depend on several unknown components vital for the reaction.   It was shown that the reaction requires S-adenosyl-methionin (AdoMet), to introduce sulfur into dethiobiotin by means of radical species, and a physiological reduction system to assembly the thiophene ring of biotin [PMID 11706201]. This reduction system was shown to consist of mitochondrial components identified as adrenodoxin, adrenodoxin reductase and cystein desulfurase (Nfs1) essential for the catalytic activity [PMID 12714594] and confirming the mitochondrial location of the enzyme. Biotin synthase was shown to be a homodimer with a novel iron-sulfur center organization. Two oxygen-sensitive clusters exist, one [4Fe-4S]2+ and one [2Fe-2S]2+ per monomer to reduce AdoMet and to generate the 5'-deoxyadenosyl radical [PMID 11706201] [PMID 12714594]. The [4Fe-4S]2+ cluster is the active form of the biotin synthase [PMID 12440894] which only evolves under strict anearobiosis and reducing conditions.  Although the source of sulfur in plants remains to be established the proposal that biotin synthase may act as sulfur donor and not as a catalyst of the reaction [PMID 9920791] has been excluded for Arabidopsis by demonstrating the catalytic activity of this enzyme in vitro [PMID 11706201].  An embryo-defective mutant of Arabidopsis thaliana, referred to as bio2, has been generated by ethyl methane sulfonate (EMS) seed mutagenesis. Arrested embryos of the bio2 mutant can be rescued by biotin but not by dethiobiotin pointing to a defect of the last committed step in biotin biosynthesis catalyzed by biotin synthase [PMID 0009501126]. The cDNA encoding biotin synthase in Arabidopsis was isolated by functional complementation of a biotin-auxotroph E. coli mutant (bioB) defective for this enzyme [PMID 8680961]. Although the enzyme has been purified from Arabidopsis [PMID 9428635] and expressed in E. coli the functionality was found to depend on several unknown components vital for the reaction.   It was shown that the reaction requires S-adenosyl-methionin (AdoMet), to introduce sulfur into dethiobiotin by means of radical species, and a physiological reduction system to assembly the thiophene ring of biotin [PMID 11706201]. This reduction system was shown to consist of mitochondrial components identified as adrenodoxin, adrenodoxin reductase and cystein desulfurase (Nfs1) essential for the catalytic activity [PMID 12714594] and confirming the mitochondrial location of the enzyme. Biotin synthase was shown to be a homodimer with a novel iron-sulfur center organization. Two oxygen-sensitive clusters exist, one [4Fe-4S]2+ and one [2Fe-2S]2+ per monomer to reduce AdoMet and to generate the 5'-deoxyadenosyl radical [PMID 11706201] [PMID 12714594]. The [4Fe-4S]2+ cluster is the active form of the biotin synthase [PMID 12440894] which only evolves under strict anearobiosis and reducing conditions.  Although the source of sulfur in plants remains to be established the proposal that biotin synthase may act as sulfur donor and not as a catalyst of the reaction [PMID 9920791] has been excluded for Arabidopsis by demonstrating the catalytic activity of this enzyme in vitro [PMID 11706201].
- hydrogen cyanide + 3-mercaptopyruvate <=> H+ + pyruvate + thiocyanate (EC 2.8.1.2; MERCAPYSTRANS-RXN)
   enzyme: 3-mercaptopyruvate sulfurtransferase, encoded by AT1G79230.1; Km 3-mercaptopyruvate 3700 µM; evidence: experimental, PMID 10951223
   enzyme: 3-mercaptopyruvate sulfurtransferase, encoded by AT1G16460.2; evidence: experimental, PMID 10951223
- 24-epibrassinolide + 3'-phosphoadenylyl-sulfate => a 24-epibrassinolide sulfate + adenosine 3',5'-bisphosphate (EC 2.8.2; RXN-10878)
   enzyme: 24-epibrassinolide sulfotransferase, encoded by AT1G13430.1, AT1G13420.1; evidence: computational
   enzyme: 24-epibrassinolide sulfotransferase, encoded by AT2G14920.1; Km 24-epibrassinolide 43 µM; evidence: experimental, PMID 17039368. Note: The Vmax for this enzyme with 24-epibrassinolide is 10 pkatal mg^-1 and the Vmax Km-1 is 0.2 pkatal mg^-1 μM^-1 [PMID 17039368].  The C22 hydroxyl group may be a likely target for sulfate addition.
- a [ThiI sulfur-carrier protein]-S-sulfanyl-L-cysteine + a carboxy-adenylated-[ThiS sulfur-carrier protein] + 2 reduced ferredoxin [iron-sulfur] cluster <=> a thiocarboxy-[ThiS-Protein] + a [ThiI sulfur-carrier protein]-L-cysteine + AMP + 2 oxidized ferredoxin [iron-sulfur] cluster (EC 2.8.1; RXN-9788)
   enzyme: AT1G05350.1, encoded by AT1G05350.1; evidence: computational
   enzyme: AT5G37530.1, encoded by AT5G37530.1; evidence: computational
- a phenolic steroid + 3'-phosphoadenylyl-sulfate <=> adenosine 3',5'-bisphosphate + H+ + steroid O sulfate (EC 2.8.2.15; STEROID-SULFOTRANSFERASE-RXN)
   enzyme: steroid sulfotransferase, encoded by AT2G03770.1; evidence: computational
